Fgd2 (MGI:MGI:1347084)
Organism: Mus musculus
Type: Gene Ontology causal activity model

Annotated activities:
- Fgd2 has guanyl-nucleotide exchange factor activity [direct assay: PMID 18838382]
- Fgd2 acts causally upstream of or within positive regulation of JUN kinase activity [genetic interaction: PMID 18838382]
- Fgd2 has phosphatidylinositol phosphate binding [direct assay: PMID 18838382]
Other statements:
- Fgd2 (located in cytoplasm) [direct assay: PMID 18838382]
- Fgd2 (located in early endosome) [direct assay: PMID 18838382]
- Fgd2 (located in nucleus) [direct assay: PMID 18838382]
- Fgd2 (located in ruffle) [direct assay: PMID 18838382]